Reaction: Cis-Myrist-7-Enoyl Coenzyme A + H2O = cis-tetradec-7-enoic acid + CoA
Not balanced or not checked.
Compounds:
- Cis-Myrist-7-Enoyl Coenzyme A (MNXM1092074; biggM:HC10784)
- H2O (WATER; mnx:WATER), H2O, charge 0, SMILES [H]O[H]
- cis-tetradec-7-enoic acid (MNXM153529; chebi:53206), C14H26O2, charge 0, SMILES CCCCCC/C=C\CCCCCC(=O)O
- CoA (MNXM727276; chebi:57287), C21H32N7O16P3S, charge -4, SMILES CC(C)(COP(=O)([O-])OP(=O)([O-])OC[C@H]1O[C@@H](N2C=NC3=C2N=CN=C3N)[C@H](O)[C@@H]1OP(=O)([O-])[O-])[C@@H](O)C(=O)NCCC(=O)NCCS

The same reaction in each source database:
- BiGG: Coenzyme A + H+ + 7Z-Tetradecenoic Acid = H2O H2O + Cis-Myrist-7-Enoyl Coenzyme A

Names: Palmitoyl Coenzyme A Hydrolase

Source identifiers: BiGG HMR_0206
MetaNetX MNXR158260
